Possible Homo sapiens genes, matched automatically to the figure's text: EBF1, COP1, EBF2

Caption: Putative roles for COP1 in the plant’s ethylene signaling pathway. During exposure to light, ethylene prevents degradation of EIN3 via EBF1/2. Increased EIN3 levels promote the nuclear import of COP1. Nuclear localized COP1 reduces levels of the transcription factor HY5, thus supporting hypocotyl growth under the light in Arabidopsis. At the same time, the increased levels of COP1 in the nucleus can further weaken EBF1/2 and increase EIN3 levels (). COP1-mediated reduction in HY5 levels prevents ABI5 accumulation, which relieves the salt stress inhibition of seed germination. COP1 effect on EIN3 can affect PORA/B expression promoting cotyledon greening upon light exposure. COP1 can also directly affect cotyledon greening in an ethylene independent manner.
Paper: Beyond Light: Insights Into the Role of Constitutively Photomorphogenic1 in Plant Hormonal Signaling. Wenjing Wang, et al. Front Plant Sci. 2019;10:557. PMC6532413, F2
Pathway figure: Putative roles for COP1 in the plant’s ethylene signaling pathway
